Curated chemical-gene interactions, Comparative Toxicogenomics Database
Organism: Homo sapiens

The compound affects the localization of protein:
- GPR35 (PMID 22967846)

Interactions in context:
- the compound promotes the reaction [ARRB2 protein binds to GPR35 protein] (PMID 20826425)
- 2-hydroxy-4-(4-(5-(2-methyl-3-phenylprop-2-enylidene)-4-oxo-2-sulfanylidene-1,3-thiazolidin-3-yl)butanoylamino)benzoic acid inhibits the reaction [the compound affects the localization of GPR35 protein] (PMID 22967846)
- 2-hydroxy-4-(4-(5-(2-methyl-3-phenylprop-2-enylidene)-4-oxo-2-sulfanylidene-1,3-thiazolidin-3-yl)butanoylamino)benzoic acid inhibits the reaction [the compound binds to and results in increased activity of GPR35 protein] (PMID 22967846)
- methyl 5-((tert-butylcarbamothioylhydrazinylidene)methyl)-1-(2,4-difluorophenyl)pyrazole-4-carboxylate inhibits the reaction [the compound affects the localization of GPR35 protein] (PMID 22967846)
- methyl 5-((tert-butylcarbamothioylhydrazinylidene)methyl)-1-(2,4-difluorophenyl)pyrazole-4-carboxylate inhibits the reaction [the compound binds to and results in increased activity of GPR35 protein] (PMID 22967846)
- the compound binds to and results in increased activity of GPR35 protein (PMID 20826425, 20919992, 22967846)
- the compound results in increased phosphorylation of and results in increased activity of MAPK1 protein (PMID 20826425)
- Pertussis Toxin inhibits the reaction [the compound results in increased phosphorylation of and results in increased activity of MAPK1 protein] (PMID 20826425)
- U 0126 inhibits the reaction [the compound results in increased phosphorylation of and results in increased activity of MAPK1 protein] (PMID 20826425)
- the compound results in increased phosphorylation of and results in increased activity of MAPK3 protein (PMID 20826425)
- Pertussis Toxin inhibits the reaction [the compound results in increased phosphorylation of and results in increased activity of MAPK3 protein] (PMID 20826425)
- U 0126 inhibits the reaction [the compound results in increased phosphorylation of and results in increased activity of MAPK3 protein] (PMID 20826425)

Compound: pamoic acid (MeSH C004368)
